Sch 28080
Rattus norvegicus, Comparative Toxicogenomics Database, MeSH C035235

Interactions in context:
- Sch 28080 results in decreased activity of [ATP12A protein binds to ATP1B1 protein] (PMID 16046397)
